An enzyme

## Reaction
- a 2-oxo carboxylate = an aldehyde + CO2

## Reactions in KEGG
- Pyruvate + Thiamin diphosphate <=> 2-(alpha-Hydroxyethyl)thiamine diphosphate + CO2 (R00014)
- Acetaldehyde + Thiamin diphosphate <=> 2-(alpha-Hydroxyethyl)thiamine diphosphate (R00755)
- Pyruvate <=> Acetaldehyde + CO2 (R00224)
- 2-Oxo acid <=> Aldehyde + CO2 (R00636)

## Substrates
- 2-oxo carboxylate

## Products
- aldehyde; CO2

## Pathways
- Glycolysis / Gluconeogenesis (map00010)
- Metabolic pathways (map01100)
- Biosynthesis of secondary metabolites (map01110)

The enzyme described above: pyruvate decarboxylase
EC 4.1.1.1
Class: Lyases > Carbon-carbon lyases > Carboxy-lyases
Systematic name: 2-oxo-acid carboxy-lyase (aldehyde-forming)
Also called: alpha-carboxylase (ambiguous); pyruvic decarboxylase; alpha-ketoacid carboxylase; 2-oxo-acid carboxy-lyase

## Comment
- A thiamine-diphosphate protein. Also catalyses acyloin formation.

## Orthologs
- pyruvate decarboxylase (PDC, pdc, K01568): budding yeast THI3, PDC6, PDC1, PDC5; Arabidopsis AT4G33070, AT5G01320, PDC3, PDC2

## History
- EC 4.1.1.1 created 1961

## References
- SINGER TP and PENSKY J. Isolation and properties of the carboxylase of wheat germ. J Biol Chem 196:375-88 (1952) PMID:12980978
